Sodium Cholate
Homo sapiens, Comparative Toxicogenomics Database, MeSH D020358

Interactions in context:
- [1,2-dilauroylphosphatidylcholine co-treated with 1,2-oleoylphosphatidylcholine co-treated with Phosphatidylserines co-treated with Sodium Cholate] results in increased activity of CYP3A4 protein (PMID 1627548)
- Curcumin analog inhibits the reaction [[Sodium Cholate co-treated with Deoxycholic Acid co-treated with Glycocholic Acid co-treated with Taurocholic Acid] results in decreased expression of and results in decreased activity of SOD2 protein] (PMID 22316666)
- Curcumin analog inhibits the reaction [[Sodium Cholate co-treated with Deoxycholic Acid co-treated with Glycocholic Acid co-treated with Taurocholic Acid] results in increased expression of and results in decreased activity of SOD2 protein] (PMID 22316666)
- Curcumin analog promotes the reaction [[Sodium Cholate co-treated with Deoxycholic Acid co-treated with Glycocholic Acid co-treated with Taurocholic Acid] results in increased expression of SOD2 protein] (PMID 22316666)
- manganese(III)-tetrakis(4-benzoic acid)porphyrin inhibits the reaction [[Sodium Cholate co-treated with Deoxycholic Acid co-treated with Glycocholic Acid co-treated with Taurocholic Acid] results in decreased expression of and results in decreased activity of SOD2 protein] (PMID 22316666)
- manganese(III)-tetrakis(4-benzoic acid)porphyrin promotes the reaction [[Sodium Cholate co-treated with Deoxycholic Acid co-treated with Glycocholic Acid co-treated with Taurocholic Acid] results in increased expression of SOD2 protein] (PMID 22316666)
- Plant Extracts inhibits the reaction [[Sodium Cholate co-treated with Deoxycholic Acid co-treated with Glycocholic Acid co-treated with Taurocholic Acid] results in decreased expression of and results in decreased activity of SOD2 protein] (PMID 22316666)
- Plant Extracts inhibits the reaction [[Sodium Cholate co-treated with Deoxycholic Acid co-treated with Glycocholic Acid co-treated with Taurocholic Acid] results in increased expression of and results in decreased activity of SOD2 protein] (PMID 22316666)
- [Sodium Cholate co-treated with Deoxycholic Acid co-treated with Glycocholic Acid co-treated with Taurocholic Acid] results in decreased expression of and results in decreased activity of SOD2 protein (PMID 22316666)
- [Sodium Cholate co-treated with Deoxycholic Acid co-treated with Glycocholic Acid co-treated with Taurocholic Acid] results in increased expression of and results in decreased activity of SOD2 protein (PMID 22316666)

Effects on cell and tissue processes:
- Curcumin analog inhibits the reaction [[Sodium Cholate co-treated with Deoxycholic Acid co-treated with Glycocholic Acid co-treated with Taurocholic Acid] results in decreased superoxide dismutase activity], in Esophagus, Cell Line (PMID 22316666)
- manganese(III)-tetrakis(4-benzoic acid)porphyrin inhibits the reaction [[Sodium Cholate co-treated with Deoxycholic Acid co-treated with Glycocholic Acid co-treated with Taurocholic Acid] results in decreased superoxide dismutase activity], in Esophagus, Cell Line (PMID 22316666)
- Plant Extracts inhibits the reaction [[Sodium Cholate co-treated with Deoxycholic Acid co-treated with Glycocholic Acid co-treated with Taurocholic Acid] results in decreased superoxide dismutase activity], in Esophagus, Cell Line (PMID 22316666)
- Plant Extracts inhibits the reaction [[Sodium Cholate co-treated with Deoxycholic Acid co-treated with Glycocholic Acid co-treated with Taurocholic Acid] results in decreased superoxide dismutase activity], in Epithelial Cells, Cell Line (PMID 22316666)
- [Sodium Cholate co-treated with Deoxycholic Acid co-treated with Glycocholic Acid co-treated with Taurocholic Acid] results in decreased superoxide dismutase activity, in Esophagus, Cell Line (PMID 22316666)
- [Sodium Cholate co-treated with Deoxycholic Acid co-treated with Glycocholic Acid co-treated with Taurocholic Acid] results in decreased superoxide dismutase activity, in Epithelial Cells, Cell Line (PMID 22316666)
